Chalcone
Mus musculus, Comparative Toxicogenomics Database, MeSH D002599

Chalcone analog results in decreased activity of protein:
- Hat1 (PMID 22155221)

Chalcone analog results in increased expression of mRNA:
- Pparg (PMID 28528971)

Interactions in context:
- Chalcone analog inhibits the reaction [Lipopolysaccharides results in increased expression of IL6 mRNA] (PMID 22155221)
- Chalcone analog inhibits the reaction [Lipopolysaccharides results in increased expression of IL6 protein] (PMID 22155221)
- Chalcone analog inhibits the reaction [Lipopolysaccharides results in increased phosphorylation of MAPK1 protein] (PMID 22155221)
- Chalcone analog inhibits the reaction [Lipopolysaccharides results in increased phosphorylation of MAPK14 protein] (PMID 22155221)
- Chalcone analog inhibits the reaction [Lipopolysaccharides results in increased phosphorylation of MAPK3 protein] (PMID 22155221)
- Chalcone analog inhibits the reaction [Lipopolysaccharides results in increased phosphorylation of MAPK8 protein] (PMID 22155221)
- Chalcone analog inhibits the reaction [Lipopolysaccharides results in increased phosphorylation of and results in increased degradation of NFKBIA protein] (PMID 22155221)
- Chalcone analog inhibits the reaction [Lipopolysaccharides promotes the reaction [RELA protein binds to NOS2 promoter]] (PMID 22155221)
- Chalcone analog inhibits the reaction [Lipopolysaccharides results in increased expression of NOS2 mRNA] (PMID 22155221)
- Chalcone analog inhibits the reaction [Lipopolysaccharides results in increased expression of NOS2 protein] (PMID 22155221)
- Chalcone analog inhibits the reaction [[Lipopolysaccharides results in increased expression of NOS2] which results in increased abundance of Nitric Oxide] (PMID 22155221)
- Chalcone analog inhibits the reaction [Lipopolysaccharides results in increased activity of RELA protein] (PMID 22155221)
- Chalcone analog inhibits the reaction [Lipopolysaccharides results in increased expression of RELA mRNA] (PMID 22155221)
- Chalcone analog inhibits the reaction [Lipopolysaccharides results in increased localization of RELA protein] (PMID 22155221)
- Chalcone analog inhibits the reaction [[Lipopolysaccharides results in increased phosphorylation of RELA protein] which results in increased acetylation of RELA protein] (PMID 22155221)
- Chalcone analog inhibits the reaction [Lipopolysaccharides results in increased expression of TNF mRNA] (PMID 22155221)
- Chalcone analog inhibits the reaction [Lipopolysaccharides results in increased expression of TNF protein] (PMID 22155221)

Effects on cell and tissue processes:
- Chalcone analog results in increased cell death, in 3T3-L1 Cells (PMID 28528971)
- 2-(1-(3-dimethylaminopropyl)-5-methoxyindol-3-yl)-3-(1H-indol-3-yl)maleimide inhibits the reaction [[Chalcone analog results in increased positive regulation of oxidoreductase activity] which results in increased NAD(P)H dehydrogenase (quinone) activity], in Hepatocytes, Cell Line, Tumor (PMID 31299238)
- 2-(2-amino-3-methoxyphenyl)-4H-1-benzopyran-4-one inhibits the reaction [[Chalcone analog results in increased positive regulation of oxidoreductase activity] which results in increased NAD(P)H dehydrogenase (quinone) activity], in Hepatocytes, Cell Line, Tumor (PMID 31299238)
- 2-(4-morpholinyl)-8-phenyl-4H-1-benzopyran-4-one promotes the reaction [[Chalcone analog results in increased positive regulation of oxidoreductase activity] which results in increased NAD(P)H dehydrogenase (quinone) activity], in Hepatocytes, Cell Line, Tumor (PMID 31299238)
- 7-methyl-5-(1-((3-(trifluoromethyl)phenyl)acetyl)-2,3-dihydro-1H-indol-5-yl)-7H-pyrrolo(2,3-d)pyrimidin-4-amine inhibits the reaction [[Chalcone analog results in increased positive regulation of oxidoreductase activity] which results in increased NAD(P)H dehydrogenase (quinone) activity], in Hepatocytes, Cell Line, Tumor (PMID 31299238)
- [Chalcone analog results in increased positive regulation of oxidoreductase activity] which results in increased NAD(P)H dehydrogenase (quinone) activity, in Hepatocytes, Cell Line, Tumor (PMID 31299238)
- Ro 31-8220 inhibits the reaction [[Chalcone analog results in increased positive regulation of oxidoreductase activity] which results in increased NAD(P)H dehydrogenase (quinone) activity], in Hepatocytes, Cell Line, Tumor (PMID 31299238)
- SB 203580 inhibits the reaction [[Chalcone analog results in increased positive regulation of oxidoreductase activity] which results in increased NAD(P)H dehydrogenase (quinone) activity], in Hepatocytes, Cell Line, Tumor (PMID 31299238)
- U 0126 inhibits the reaction [[Chalcone analog results in increased positive regulation of oxidoreductase activity] which results in increased NAD(P)H dehydrogenase (quinone) activity], in Hepatocytes, Cell Line, Tumor (PMID 31299238)
- Wortmannin inhibits the reaction [[Chalcone analog results in increased positive regulation of oxidoreductase activity] which results in increased NAD(P)H dehydrogenase (quinone) activity], in Hepatocytes, Cell Line, Tumor (PMID 31299238)
- 2-(1-(3-dimethylaminopropyl)-5-methoxyindol-3-yl)-3-(1H-indol-3-yl)maleimide inhibits the reaction [Chalcone analog results in increased positive regulation of oxidoreductase activity], in Hepatocytes, Cell Line, Tumor (PMID 31299238)
- 2-(2-amino-3-methoxyphenyl)-4H-1-benzopyran-4-one inhibits the reaction [Chalcone analog results in increased positive regulation of oxidoreductase activity], in Hepatocytes, Cell Line, Tumor (PMID 31299238)
- 2-(4-morpholinyl)-8-phenyl-4H-1-benzopyran-4-one promotes the reaction [Chalcone analog results in increased positive regulation of oxidoreductase activity], in Hepatocytes, Cell Line, Tumor (PMID 31299238)
- 7-methyl-5-(1-((3-(trifluoromethyl)phenyl)acetyl)-2,3-dihydro-1H-indol-5-yl)-7H-pyrrolo(2,3-d)pyrimidin-4-amine inhibits the reaction [Chalcone analog results in increased positive regulation of oxidoreductase activity], in Hepatocytes, Cell Line, Tumor (PMID 31299238)
- Chalcone analog results in increased positive regulation of oxidoreductase activity, in Hepatocytes, Cell Line, Tumor (PMID 31299238)
- Ro 31-8220 inhibits the reaction [Chalcone analog results in increased positive regulation of oxidoreductase activity], in Hepatocytes, Cell Line, Tumor (PMID 31299238)
- SB 203580 inhibits the reaction [Chalcone analog results in increased positive regulation of oxidoreductase activity], in Hepatocytes, Cell Line, Tumor (PMID 31299238)
- U 0126 inhibits the reaction [Chalcone analog results in increased positive regulation of oxidoreductase activity], in Hepatocytes, Cell Line, Tumor (PMID 31299238)
- Wortmannin inhibits the reaction [Chalcone analog results in increased positive regulation of oxidoreductase activity], in Hepatocytes, Cell Line, Tumor (PMID 31299238)
